Curated chemical-gene interactions, Comparative Toxicogenomics Database
Organism: Homo sapiens

The compound results in decreased expression of mRNA:
- AFP, ANXA8, DCN, FRZB, IGF2, IGFBP5, MMP1, TTR (PMID 24737281)

The compound results in increased expression of mRNA:
- CES1, GCLM, IL1B, NQO1, PIR, TRIM16 (PMID 22609641)
- ATF3, CXCL8 (PMID 27965148)

The compound results in increased expression of protein:
- CD86 (PMID 19665512)
- CXCL8 (PMID 22609641)
- IL18 (PMID 23063874)

The compound results in increased secretion of protein:
- CXCL8 (PMID 18494145)

Interactions in context:
- the compound promotes the reaction [ABCC2 protein affects the transport of estradiol-17 beta-glucuronide] (PMID 12702717)
- ABCC4 protein results in increased transport of the compound (PMID 17939016)
- SB 203580 affects the reaction [the compound results in increased secretion of CXCL8 protein] (PMID 18494145)
- the compound inhibits the reaction [SLC22A6 protein results in increased uptake of p-Aminohippuric Acid] (PMID 11602689)
- Resveratrol inhibits the reaction [SLC22A8 protein results in increased uptake of the compound] (PMID 27377006)
- SLC22A8 protein results in increased uptake of the compound (PMID 17255469, 27377006)
- the compound promotes the reaction [SLCO3A1 protein results in increased uptake of simvastatin acid] (PMID 28887287)

Effects on cell and tissue processes:
- the compound promotes the reaction [Alpha-Amanitin results in decreased cellular metabolic process], in Hep G2 Cells (PMID 32193566)
- the compound results in decreased cellular metabolic process, in Hep G2 Cells (PMID 32193566)
- the compound results in increased negative regulation of ATP biosynthetic process, in Induced Pluripotent Stem Cells, Cell Line (PMID 33147516)

Compound: Penicillin G (MeSH D010400)
